# di-trans,poly-cis-Pentaprenyl diphosphate
KEGG compound C17435
Also called: ditrans,dicis-Pentaprenyl diphosphate; 2-cis,6-cis,10-trans,14-trans-Pentaprenyl diphosphate; 2-cis,6-cis,10-trans,14-trans-Geranylfarnesyl diphosphate

## Properties
  Formula: C25H44O7P2
  Exact mass: 518.2562
  Mol weight: 518.5602

## Reactions
  trans,trans,cis-Geranylgeranyl diphosphate + Isopentenyl diphosphate <=> di-trans,poly-cis-Pentaprenyl diphosphate + Diphosphate (R08748, EC 2.5.1.-)
  di-trans,poly-cis-Pentaprenyl diphosphate + Isopentenyl diphosphate <=> di-trans,poly-cis-Hexaprenyl diphosphate + Diphosphate (R08749, EC 2.5.1.-)

## Classification
  Lipids > PR  Prenol lipids > PR01 Isoprenoids > PR0105 C25 isoprenoids (sesterterpenes) > PR010501 Acyclic sesterterpenoids

## Cross-references
  PubChem: 96023785
  ChEBI: 81086
  NIKKAJI: J1.283.780A
